# cmtR regulon

Organism: Mycobacterium tuberculosis H37Rv
Source: CoryneRegNet 7

Activated targets (3):
- Rv0077c, oxidoreductase: site CGATCCTGGGGTCGCCGATCA, experimental (Minch et al. 2015), PMID 25581030
- Rv0963c, hypothetical protein: site CGATCCTGCTGG, experimental (Minch et al. 2015), PMID 25581030
- cmtR (Rv1994c), HTH-type transcriptional regulator CmtR: site ATGCAGCCGCTGCAGT, experimental (Minch et al. 2015), PMID 25581030

Repressed targets (11):
- Rv0318c, integral membrane protein: site CCGCAGTCGTTGACGTTT and CCGCAGTCGTTGACGTTT and CCGCAGTCGTTGACGTTT, experimental (Minch et al. 2015), PMID 25581030
- pcp (Rv0319), pyrrolidone-carboxylate peptidase: site GTCGCGGTTGACCTCTT, experimental (Minch et al. 2015), PMID 25581030
- Rv1985c, HTH-type transcriptional regulator: site CGATCAGGCCGTCG, experimental (Minch et al. 2015), PMID 25581030
- amiA2 (Rv2363), amidase: site CTATTGTGATGCGGCTG, experimental (Minch et al. 2015), PMID 25581030
Operon starting at Rv0069c
  - glyA2 (Rv0070c), serine hydroxymethyltransferase: site CGATCAGGGCGGCGATGTC, experimental (Minch et al. 2015), PMID 25581030
- Rv0078, transcriptional regulator: site GTGGCCGATTTCGCGG, experimental (Minch et al. 2015), PMID 25581030
Operon starting at Rv1023
  - trcR (Rv1033c), two component transcriptional regulator TrcR: site TGCCGTCGGTGAAGA, experimental (Minch et al. 2015), PMID 25581030
- Rv1986, amino acid transporter: site CTGCCGTGGTCGAACT, experimental (Minch et al. 2015), PMID 25581030
- Rv1987, chitinase: site CGATCAGGCCGTCG, experimental (Minch et al. 2015), PMID 25581030
Operon starting at Rv2358
  - recO (Rv2362c), DNA repair protein RecO: experimental (Minch et al. 2015), PMID 25581030
- Rv3142c, hypothetical protein: site CGCCGCTGAAGT, experimental (Minch et al. 2015), PMID 25581030

Regulator gene: Rv1994c, HTH-type transcriptional regulator CmtR
